THAP3
Organism: Homo sapiens
Identifier: Q8WTV1
Protein name: THAP domain-containing protein 3

Regulation collected from pathway and interaction resources:
E2F4 (Transcription factor E2F4) regulates transcription of THAP3 [HTRIdb; PMID 17531812]
Binding partners, no direction known: HCFC1 [ELM, HINT, LMPID; PMID 20200153, 33961781]

Intercellular roles and location: intracellular